MNXR152074: UDP-glucose:pyridoxine 5'-O-beta-D-glucosyltransferase

Reaction: UDP (MNXM1102128) + H(+) (MNXM1) + 5'-O-beta-D-glucosylpyridoxine (MNXM3869) = UDP-alpha-D-glucose (MNXM1364019) + pyridoxine (MNXM419)
Mass and charge balanced.
Compounds:
- UDP (MNXM1102128; chebi:58223), C9H11N2O12P2, charge -3, SMILES O=C1C=CN([C@@H]2O[C@H](COP(=O)([O-])OP(=O)([O-])[O-])[C@@H](O)[C@H]2O)C(=O)N1
- H(+) (MNXM1; mnx:PROTON), H, charge 1, SMILES [H+]
- 5'-O-beta-D-glucosylpyridoxine (MNXM3869; chebi:17382), C14H21NO8, charge 0, SMILES CC1=C(O)C(CO)=C(CO[C@@H]2O[C@H](CO)[C@@H](O)[C@H](O)[C@H]2O)C=N1
- UDP-alpha-D-glucose (MNXM1364019; chebi:58885), C15H22N2O17P2, charge -2, SMILES O=C1C=CN([C@@H]2O[C@H](COP(=O)([O-])OP(=O)([O-])O[C@H]3O[C@H](CO)[C@@H](O)[C@H](O)[C@H]3O)[C@@H](O)[C@H]2O)C(=O)N1
- pyridoxine (MNXM419; chebi:16709), C8H11NO3, charge 0, SMILES CC1=NC=C(CO)C(CO)=C1O
EC numbers: 2.4.1.160 (pyridoxine 5'-O-beta-D-glucosyltransferase)

The same reaction in each source database:
- KEGG R01912 (UDP-glucose:pyridoxine 5'-O-beta-D-glucosyltransferase): UDP-glucose + Pyridoxine <=> UDP + 5'-O-beta-D-Glucosylpyridoxine
- MetaCyc 2.4.1.160-RXN: UDP-alpha-D-glucose + pyridoxine => 5'-O-beta-D-glucosylpyridoxine + UDP + H+
- Rhea 20177: pyridoxine + UDP-alpha-D-glucose = 5'-O-beta-D-glucosylpyridoxine + UDP + H(+)
- ModelSEED rxn01399 (UDP-glucose:pyridoxine 5'-O-beta-D-glucosyltransferase; R01912; UDP-glucose-pyridoxine glucosyltransferase; UDP-glucose:pyridoxine 5'-O-beta-glucosyltransferase; UDPglucose:pyridoxine 5'-O-beta-D-glucosyltransferase; pyridoxine 5'-O-beta-D-glucosyltransferase; uridine diphosphoglucose-pyridoxine 5'-beta-glucosyltransferase): UDP-glucose + Pyridoxol = UDP + 5'-O-beta-D-Glucosylpyridoxine
- ModelSEED rxn17536 (uridine diphosphoglucose-pyridoxine 5'-beta-glucosyltransferase; 2.4.1.160-RXN.c; UDP-glucose-pyridoxine glucosyltransferase; UDP-glucose:pyridoxine 5'-O-beta-D-glucosyltransferase; UDP-glucose:pyridoxine 5'-O-beta-glucosyltransferase; pyridoxine 5'-O-beta-D-glucosyltransferase): Pyridoxol + UDP-GLUCOSE = UDP + 5'-O-beta-D-Glucosylpyridoxine
